# Sulfometuron methyl
KEGG compound C10955

Properties
* Formula: C15H16N4O5S
* Exact mass: 364.0841
* Mol weight: 364.38

Cross-references
* CAS: 74222-97-2
* PubChem: 13138
* ChEBI: 9348
* PDB-CCD: 1SM[PDBj]
* NIKKAJI: J21.691G
